Network: HCMV US2/11 to antigen processing and presentation by MHC class I molecules
KEGG network element N00418, Homo sapiens
Type: Pathogen

[Definition]
(US2,US11) -| MHCI

[Steps]
1. (US2,US11) inhibits MHCI (HLA-A, HLA-B, HLA-C, HLA-E, HLA-F, HLA-G).

[Perturbants]
K21050 (US2)  US2; HCMV unique short US2 glycoprotein
K22786 (US11)  US11; HCMV membrane glycoprotein US11

[Genes]
HLA-A; major histocompatibility complex, class I, A (GeneID 3105)
HLA-B; major histocompatibility complex, class I, B (GeneID 3106)
HLA-C; major histocompatibility complex, class I, C (GeneID 3107)
HLA-E; major histocompatibility complex, class I, E (GeneID 3133)
HLA-F; major histocompatibility complex, class I, F (GeneID 3134)
HLA-G; major histocompatibility complex, class I, G (GeneID 3135)

[Network maps]
Human cytomegalovirus (HCMV) (nt06167)

[Pathways]
Human cytomegalovirus infection (hsa05163)

[Diseases]
Cytomegalovirus infection (H00368)

[References]
Noriega V et al. Diverse immune evasion strategies by human cytomegalovirus. Immunol Res 54:140-51 (2012) doi:10.1007/s12026-012-8304-8
Loureiro J and Ploegh HL. Antigen presentation and the ubiquitin-proteasome system in host-pathogen interactions. Adv Immunol 92:225-305 (2006) doi:10.1016/S0065-2776(06)92006-9
Horst D et al. Viral evasion of T cell immunity: ancient mechanisms offering new applications. Curr Opin Immunol 23:96-103 (2011) doi:10.1016/j.coi.2010.11.005
Fortunato EA et al. Exploitation of cellular signaling and regulatory pathways by human cytomegalovirus. Trends Microbiol 8:111-9 (2000) doi:10.1016/S0966-842X(00)01699-1
Loch S and Tampe R. Viral evasion of the MHC class I antigen-processing machinery. Pflugers Arch 451:409-17 (2005) doi:10.1007/s00424-005-1420-8
